ABI1: innate immunity interactions
Curated in InnateDB. Organism: Homo sapiens.

ZNF511 interacts with ABI1 (physical association). anti tag coimmunoprecipitation, epithelial cell, embryonic kidney cell line, PMID 26186194